Possible Homo sapiens genes, matched automatically to the figure's text: CDK6, ATF2, FOSB, RN7SK, HNF4A, NFKBIA, JUN, TBP, FOS, TFAP2A, VDR, SMAD1, RARA, SMAD2, E2F1, PPARG

Caption: Subnetworks of DBN transition structures discovered for the GSE37182 dataset. Structures of time-varying DBN models without intra-edges were learned independently for normal and tumor subgroups. The blue edges denote the edges which are specific to the normal model; red edges are specific to the tumor model. Black edges are present in both models. The solid lines correspond to edges between genes which were found as interactors in the STRING database. Genes from the colorectal cancer pathway (KEGG) are highlighted in orange. (A) Most differently connected genes (FOSB, JUN, FOS, GADD45B) in DBN transition structures of cancer and normal DBN models that are either enriched in the colorectal cancer signaling pathway or were previously validated as biomarkers of cancer and their parents in the learned DBN models. (B) Most similarly connected genes, which were also found on the generic transcription pathway [] (highlighted in green).
Paper: Discovering gene regulatory networks of multiple phenotypic groups using dynamic Bayesian networks. Polina Suter, et al. Brief Bioinform. 2022 Jul;23(4):bbac219. PMC9294428, F4
Pathway figure: Discovering gene regulatory networks of multiple phenotypic groups using dynamic Bayesian networks
